Relations of Homo sapiens OR51T1 in Comparative Toxicogenomics Database, through Pathway Commons
Gene-to-gene relations here were derived automatically, often by joining two papers through a shared chemical. They need not mean that one gene acts on the other.

OR51T1 is affected by CGP 52608 [PMID 28238834]; benzo[a]pyrene [PMID 27901495].
OR51T1 is in a complex with RORA.